Schematic diagram depicting the molecular mechanisms by which inflammation activates hepcidin transcription in the liver
Molecular Mechanisms of Hepcidin Regulation: Implications for the Anemia of CKD. Jodie L. Babitt, et al. Am J Kidney Dis. ;55(4):726-741. PMC2905036, Figure 3

Schematic diagram depicting the molecular mechanisms by which inflammation activates hepcidin transcription in the liver. Inflammation mediated by cytokines (e.g., IL-6) leads to activation of the JAK/STAT3 pathway. Activated STAT3 binds directly to a STAT3-responsive element (STAT3-RE) on the hepcidin promoter to induce hepcidin transcription. The JAK/STAT3 pathway depends on an intact BMP responsive element (BMP-RE) that is adjacent to the STAT3-RE for full activity. Inflammation may also activate the endoplasmic reticulum (ER) stress pathway using a CREBH-responsive element (CREBH-RE) on the hepcidin promoter to induce hepcidin. Abbreviations: BMP, bone morphogenetic protein; CREBH, cyclic AMP response element-binding protein H; JAK, janus kinase; STAT3, activator of transcription 3.

Candidate Homo sapiens genes, from OCR of the figure and alias matching: BMP6, IL6, HJV, STAT3, SMAD5, SMAD1, SMAD4
